guaiazulene
Homo sapiens, Comparative Toxicogenomics Database, MeSH C004451

Guaiazulene results in increased activity of protein:
- CASP3 (PMID 20854889)

Guaiazulene results in decreased expression of mRNA:
- COL1A1 (PMID 20854889)

Guaiazulene results in decreased expression of protein:
- COL1A1 (PMID 20854889)
